Mir467a-6 (MGI:MGI:3719576)
Organism: Mus musculus
Type: Gene Ontology causal activity model

Annotated activities:
- Mir467a-6 acts causally upstream of or within positive regulation of cell growth [genetic interaction: PMID 21911408]
- Mir467a-6 acts causally upstream of or within sensory perception of sound [expression pattern: PMID 23646144]
- Mir467a-6 acts causally upstream of or within long-term synaptic potentiation [expression pattern: PMID 25858512]
- Mir467a-6 acts causally upstream of or within cellular response to leukemia inhibitory factor [expression pattern: PMID 20439489]
Other statements:
- Mir467a-6 (part of RISC complex) [direct assay: PMID 23185045]